MNXR176347: RXN-12260.c

Reaction: all-trans-4,4'-diapolycopene-4,4'-dioate (MNXM10140) = 4,4'-diapolycopen-4,4'-dioic acid glycosyl diester (MNXM728898)
Not balanced or not checked.
Compounds:
- all-trans-4,4'-diapolycopene-4,4'-dioate (MNXM10140; chebi:79063), C30H34O4, charge -2, SMILES CC(/C=C/C=C(C)/C=C/C=C(\C)C(=O)[O-])=C\C=C\C=C(C)\C=C\C=C(C)\C=C\C=C(/C)C(=O)[O-]
- 4,4'-diapolycopen-4,4'-dioic acid glycosyl diester (MNXM728898; seedM:cpd23753), C30H34O4*2, charge 0, SMILES [*]OC(=O)/C(C)=C/C=C/C(C)=C/C=C/C(C)=C/C=C/C=C(C)/C=C/C=C(C)/C=C/C=C(\C)C(=O)O[*]

The same reaction in each source database:
- ModelSEED rxn22720 (RXN-12260.c): 4,4'-diapolycopen-4,4'-dioic acid = 4,4'-diapolycopen-4,4'-dioic acid glycosyl diester
